MNXR189510: NADH:cob(III)alamine oxidoreductase

Reaction: NADH (MNXM10) + 2 Aquacobalamin (MNXM1106043) = 2 Vitamin B12r (MNXM1104738) + H(+) (MNXM1) + NAD(+) (MNXM8) + 2 H2O (WATER)
Mass and charge balanced.
Compounds:
- NADH (MNXM10; chebi:57945), C21H27N7O14P2, charge -2, SMILES NC(=O)C1=CN([C@@H]2O[C@H](COP(=O)([O-])OP(=O)([O-])OC[C@H]3O[C@@H](N4C=NC5=C4N=CN=C5N)[C@H](O)[C@@H]3O)[C@@H](O)[C@H]2O)C=CC1
- Aquacobalamin (MNXM1106043; seedM:cpd00730), C62H89CoN13O15P, charge 0, SMILES CC1=C(C)C=C2C(=C1)N1C=[N+]2[C@H]2O[C@H](CO)[C@@H](OP(=O)([O-])O[C@H](C)CNC(=O)CC[C@@]3(C)C4=C(C)C5=C(CCC(N)=O)C(C)(C)C6=CC7=C(CCC(N)=O)[C@](C)(CC(N)=O)C8=C(C)C9=C(CCC(N)=O)[C@](C)(CC(N)=O)[C@]%10(C)[C@@H]([C@@H]3CC(N)=O)[NH+]4[Co-3]1(O)(N9%10)([NH+]65)[NH+]78)[C@H]2O
- Vitamin B12r (MNXM1104738; seedM:cpd00423), C62H87CoN13O14P, charge -1, SMILES CC1=C(C)C=C2C(=C1)N1C=[N+]2[C@H]2O[C@H](CO)[C@@H](OP(=O)([O-])O[C@H](C)CNC(=O)CC[C@@]3(C)C4=C(C)C5=[N+]6C(=CC7=C(CCC(N)=O)[C@](C)(CC(N)=O)C8=C(C)C9=[N+]%10[C@@](C)([C@@H]([C@@H]3CC(N)=O)N4[Co-3]16%10N78)[C@@](C)(CC(N)=O)[C@@H]9CCC(N)=O)C(C)(C)[C@@H]5CCC(N)=O)[C@H]2O
- H(+) (MNXM1; mnx:PROTON), H, charge 1, SMILES [H+]
- NAD(+) (MNXM8; chebi:57540), C21H26N7O14P2, charge -1, SMILES NC(=O)C1=CC=C[N+]([C@@H]2O[C@H](COP(=O)([O-])OP(=O)([O-])OC[C@H]3O[C@@H](N4C=NC5=C4N=CN=C5N)[C@H](O)[C@@H]3O)[C@@H](O)[C@H]2O)=C1
- H2O (WATER; mnx:WATER), H2O, charge 0, SMILES [H]O[H]
EC numbers: 1.16.1.3 (Deleted entry)

The same reaction in each source database:
- ModelSEED rxn00072 (NADH:cob(III)alamine oxidoreductase; R00097): 2 H2O + NAD + H+ + 2 Vitamin B12r = NADH + 2 Aquacobalamin
